Pathway figure: SIRTUIN 3, ENDOTHELIAL METABOLIC REPROGRAMMING AND HEART FAILURE WITH PRESERVED EJECTION FRACTION
Paper: PMC6778014
Possible Homo sapiens genes, matched automatically to the figure's text: MIR4709, TP53, BRAF
